EC 3.1.26.5: ribonuclease P (BRENDA) (part 15 of 16)
Reaction: endonucleolytic cleavage of RNA, removing 5'-extranucleotides from tRNA precursor

Names used:
- Aq_880; Aquifex aeolicus [Nickel 2017]
- aRpp29; Archaeoglobus fulgidus [Sidote 2004]
- aRpp29 protein; Archaeoglobus fulgidus [Sidote 2003]
- AtPop1p; Arabidopsis thaliana [Krehan 2012]
- AtPRORP1; Arabidopsis thaliana [Goessringer 2017]
- AtPRORP2; Arabidopsis thaliana [Goessringer 2017]
- AtPRORP3; Arabidopsis thaliana [Goessringer 2017]
- C5 protein; Escherichia coli [Lundblad 2010]
- CrPRORP; Chlamydomonas reinhardtii [Bonnard 2016]
- M1 RNA; Escherichia coli [McClain 2010a, Lundblad 2010]
- M1GS; Escherichia coli, synthetic construct [Trang 2008, Bai 2010]
- M1GS RNA (functional RNase P ribozyme); Mus musculus [Bai 2008]
- mitochondrial RNase P protein 1; Homo sapiens [Holzmann 2009]
- MRPP1; Homo sapiens [Lai 2010a, Holzmann 2009]
- MRPP2; Homo sapiens [Lai 2010a, Holzmann 2009]
- MRPP3; Homo sapiens [Lai 2010a, Holzmann 2009]
- nuclear ribonclease P ribonucleoprotein; Homo sapiens, Saccharomyces cerevisiae [Jarrous 2002]
- Pfu Pop5 (RNase P protein); Pyrococcus furiosus [Wilson 2006]
- PhoPRNA; Pyrococcus horikoshii [Hara 2011, Hazeyama 2013]
- POP1; Homo sapiens [Lai 2010a]
- Pop1p; Triticum aestivum, Arabidopsis thaliana [Krehan 2012]
- Pop5; Pyrococcus horikoshii, Escherichia coli, Pyrococcus horikoshii OT3, Homo sapiens, Methanothermobacter thermautotrophicus [Honda 2010, Kosaka 2010, Lai 2010a]
- Pop6; Saccharomyces cerevisiae [Perederina 2010]
- Pop7; Saccharomyces cerevisiae [Perederina 2010]
- PRORP; Trypanosoma brucei, Ostreococcus tauri, Arabidopsis thaliana [Taschner 2012, Howard 2013]
- PRORP1; Arabidopsis thaliana, Trypanosoma brucei [Gobert 2010, Taschner 2012, Gobert 2013, Howard 2013, Howard 2015, Zhou 2015]
- PRORP2; Trypanosoma brucei [Taschner 2012, Howard 2013]
- PRORP3; Arabidopsis thaliana [Walczyk 2016a]
- Protein C5; Escherichia coli [Honda 2010]
- protein-only ribonuclease P; Arabidopsis thaliana [Howard 2015]
- protein-only RNase P; Arabidopsis thaliana [Goessringer 2017]
- protein-only RNase P enzyme; Arabidopsis thaliana [Zhou 2015]
- proteinaceous RNase P; Arabidopsis thaliana, Trypanosoma brucei, Ostreococcus tauri [Gobert 2010, Taschner 2012, Gobert 2013, Howard 2013]
- ribonuclease MRP; Saccharomyces cerevisiae [Perederina 2010]
- ribonuclease P; Escherichia coli, Aquifex aeolicus, Saccharolobus solfataricus, Thermus thermophilus, Pseudomonas aeruginosa, Methanothermobacter thermautotrophicus, Pyrococcus furiosus, Methanocaldococcus jannaschii, Plasmodium falciparum, Bacillus subtilis, Saccharomyces cerevisiae, Pyrococcus horikoshii, Pyrococcus horikoshii OT3, Homo sapiens, Salmonella enterica subsp. enterica serovar Typhimurium, Mycoplasma genitalium, Geobacillus stearothermophilus, Thermotoga maritima, Spinacia oleracea, Synechocystis sp., Ignicoccus hospitalis, synthetic construct, Chlorobium limicola, Chlamydia trachomatis, Giardia intestinalis, Cupriavidus necator, Mycoplasmopsis fermentans, Pyrobaculum aerophilum, Thermomicrobium roseum, Mycoplasma hyopneumoniae, Synechococcus elongatus PCC 6301, Porphyra purpurea, Reclinomonas americana, Arabidopsis thaliana [Toumpeki 2008, Marszalkowski 2008, Darr 1990, Gruegelsiepe 2006, Kawamoto 2008, Chakrabarti 2007, Niranjanakumari 2007, Perederina 2010, Li 2010, Honda 2010, Kosaka 2010, Lai 2010a, Xu 2009, Koutmou 2010a, McClain 2010a, Holzmann 2009, Lundblad 2010, Cuzic-Feltens 2009, Mohanty 2010, Fujimoto 2009, Koutmou 2010b, Bai 2010, Ellis 2009, Marvin 2009, Hsieh 2009b]
- ribonuclease P; further papers [Hazeyama 2013, Ueda 2014, Howard 2015]
- ribonuclease P (RNase P); Escherichia coli, Saccharomyces cerevisiae [Tanaka 2007, Yang 2007]
- ribonuclease P (RNase P type B); Bacillus subtilis [Wegscheid 2007]
- ribonuclease P ribozyme; Escherichia coli, Bacillus subtilis [Ando 2002, Ando 2003]
- ribosomal RNA processing ribonucleoprotein; Homo sapiens, Saccharomyces cerevisiae [Jarrous 2002]
- Ribunuclease P (RNase P); Pyrococcus furiosus [Tsai 2006]
- RNase MRP; Homo sapiens, Saccharomyces cerevisiae [Xiao 2002, Xiao 2001, Jarrous 2002, Marvin 2009]
- RNase P; Cyanophora paradoxa, Bacillus subtilis, Escherichia coli, Homo sapiens, Saccharomyces cerevisiae, Methanothermobacter thermautotrophicus, Spinacia oleracea, Nicotiana tabacum, Pyrococcus horikoshii, Methanocaldococcus jannaschii, Staphylococcus aureus, Mus musculus, Aspergillus nidulans, Trypanosoma sp., Leishmania sp., Bacteria, Trypanosoma brucei, Thermotoga maritima, Aquifex aeolicus, Thermus thermophilus, Pseudomonas aeruginosa, Pyrococcus furiosus, Balamuthia mandrillaris, Dictyostelium discoideum, Mycoplasmopsis fermentans, Mycoplasmopsis gallinarum, Mycoplasma arthritidis, Mycoplasma gallisepticum, [Clostridium] innocuum, Mycoplasma iowae, Mycoplasma buccale, Mycoplasma salivarium, Mycoplasma mycoides, Mycoplasma capricolum, Mycoplasma pneumoniae, Mycoplasma genitalium, Ureaplasma parvum, Mycoplasmopsis felis, Mycoplasmopsis primatum, Mycoplasmopsis bovis, Mycoplasmopsis synoviae, Mycoplasma orale, Mesomycoplasma mobile, Mycoplasmopsis lipophila, Mycoplasma neurolyticum, Mycoplasmopsis pullorum, Mycoplasmopsis anatis, Mycoplasmopsis pulmonis, Mycoplasma hyorhinis, Mycoplasma hyopneumoniae, Mycoplasma flocculare, Mycoplasma pirum, Malacoplasma penetrans, Mycoplasma fastidiosum, Mycoplasma wenyonii, Mycoplasma suis, Mycoplasma ovis, Mycoplasma haemofelis, Mycoplasma coccoides, Mycoplasma haemocanis, Streptococcus pneumoniae, Streptococcus sanguinis, Streptococcus mutans, Streptococcus salivarius, Streptococcus mitis, Streptococcus oralis, Streptococcus gordonii, Streptococcus gallolyticus, Streptococcus anginosus, Streptococcus intermedius, Streptococcus constellatus, Streptococcus parasanguinis, Streptococcus cristatus, Streptococcus infantis, no activity in Nanoarchaeum equitans, Geobacillus stearothermophilus, Pyrococcus horikoshii OT3, Salmonella enterica subsp. enterica serovar Typhimurium, Synechocystis sp., Ignicoccus hospitalis, synthetic construct, Chlorobium limicola, Chlamydia trachomatis, Giardia intestinalis, Cupriavidus necator, Pyrobaculum aerophilum, Thermomicrobium roseum, Synechococcus elongatus PCC 6301, Porphyra purpurea, Reclinomonas americana, Methanococcus maripaludis, Ostreococcus tauri, Arabidopsis thaliana, Saccharolobus solfataricus, [Candida] glabrata, Pyrobaculum sp., Salmonella sp., Agrobacterium tumefaciens, Solanum tuberosum, Triticum aestivum, Acinetobacter baumannii, Mycobacterium tuberculosis, Chlamydomonas reinhardtii [Xiao 2002, Takagi 2004, Andrews 2001, Ando 2002, Ando 2003, Kurz 2000, Harris 2003, Gopalan 2002, Xiao 2001, Christian 2002b, Salavati 2001, Mann 2003, Hansen 2001, Krasilnikov 2003, Paul 2001a, Thomas 2000a, Thomas 2000b, Jarrous 2002, Guerrier-Takada 2002, Zahler 2003, Toumpeki 2008, Marszalkowski 2008, Goessringer 2006, Gruegelsiepe 2006, Braennvall 2007]
- RNase P; further papers [Altman 2007, Stribinskis 2007, Mohanty 2008, Kawamoto 2008, Lundblad 2008, Perederina 2007, Kiderlen 2008, Bassett 2008, Magoulas 2009, Vourekas 2009, Peters 2008, Westling 2008, Cuzic 2008, Randau 2008, Linden 2008, Li 2009, Fujimoto 2008, Reiner 2008, Bai 2008, Seif 2008, Ko 2008, Kazantsev 2009, Perederina 2010, Li 2010, Honda 2010]
- RNase P; further papers [Kosaka 2010, Lai 2010a, Xu 2009, Koutmou 2010a, McClain 2010a, Holzmann 2009, Lundblad 2010, Cuzic-Feltens 2009, Hands-Taylor 2010, Mohanty 2010, Fujimoto 2009, Koutmou 2010b, Bai 2010, Ellis 2009, Marvin 2009, Hsieh 2009b, Stamatopoulou 2010, Hsieh 2010, Cho 2011, Lai 2011, Gobert 2010, Jarrous 2010, Sinapah 2011, Reiner 2011, McClain 2010b]
- RNase P; further papers [Bai 2011, Kazantsev 2011, Koutmou 2011, Marvin 2011a, Marvin 2011b, Terada 2007, Terada 2006, Hazeyama 2013, Ueda 2014, Ma 2014, Ishihara 2012, Taschner 2012, Yandek 2013, Wu 2012, Singh 2013, Bai 2012, Goessringer 2012, Gobert 2013, Chen 2010, Reiter 2012, Krehan 2012, Agrawal 2015, Lai 2014, Turrini 2012, Zeng 2012]
- RNase P; further papers [Howard 2013, Jiang 2012, Khanova 2012, Kouzuma 2003, Zwieb 2011, Gao 2017, Paul 2001b, Niland 2016, Derksen 2015, Kimura 2017, Davies-Sala 2018, Singh 2016, Perederina 2018, Bonnard 2016, Nickel 2017, Walczyk 2016b, Liu 2016]
- RNase P (RNase P RNA lacks the P15-loop structure but is still capable to mediate cleavage at the canonical RNase P cleavage site); Chlamydia sp. [Kirsebom 2009]
- RNase P (consists of a catalytic RNA subunit (M1 RNA) and a protein component (C5 protein)); Escherichia coli [Trang 2008]
- RNase P (contains catalytic RNA and the RNase P proteins PhoRpp21 and PhoRpp29); Pyrococcus horikoshii [Honda 2008]
- RNase P (contains of the RNA subunit Rpr1r and the protein subunits Pop1p and Rpr1r); Saccharomyces cerevisiae [Coughlin 2008]

References:
[Xiao 2002] Xiao, S.; Scott, F.; Fierke, C.A.; Engelke, D.R. Eukaryotic ribonuclease P: a plurality of ribonucleoprotein enzymes (2002), Annu. Rev. Biochem., 71, 165-189.
[Takagi 2004] Takagi, H.; Watanabe, M.; Kakuta, Y.; Kamachi, R.; Numata, T.; Tanaka, I.; Kimura, M. Crystal structure of the ribonuclease P protein Ph1877p from hyperthermophilic archaeon Pyrococcus horikoshii OT3 (2004), Biochem. Biophys. Res. Commun., 319, 787-794.
[Andrews 2001] Andrews, A.J.; Hall, T.A.; Brown, J.W. Characterization of RNase P holoenzymes from Methanococcus jannaschii and Methanothermobacter thermoautotrophicus (2001), Biol. Chem., 382, 1171-1177.
[Ando 2002] Ando, T.; Tanaka, T.; Hori, Y.; Kikuchi, Y. Kinetics of hyperprocessing reaction of human tyrosine tRNA by ribonuclease P ribozyme from Escherichia coli (2002), Biosci. Biotechnol. Biochem., 66, 1967-1971.
[Ando 2003] Ando, T.; Tanaka, T.; Kikuchi, Y. Comparative analyses of hairpin substrate recognition by Escherichia coli and Bacillus subtilis ribonuclease P ribozymes (2003), Biosci. Biotechnol. Biochem., 67, 1825-1827.
[Kurz 2000] Kurz, J.C.; Fierke, C.A. Ribonuclease P: a ribonucleoprotein enzyme (2000), Curr. Opin. Chem. Biol., 4, 553-558.
[Harris 2003] Harris, M.E.; Christian, E.L. Recent insights into the structure and function of the ribonucleoprotein enzyme ribonuclease P (2003), Curr. Opin. Struct. Biol., 13, 325-333.
[Gopalan 2002] Gopalan, V.; Vioque, A.; Altman, S. RNase P: variations and uses (2002), J. Biol. Chem., 277, 6759-6762.
[Xiao 2001] Xiao, S.; Houser-Scott, F.; Engelke, D.R. Eukaryotic ribonuclease P: increased complexity to cope with the nuclear pre-tRNA pathway (2001), J. Cell. Physiol., 187, 11-20.
[Christian 2002b] Christian, E.L.; Zahler, N.H.; Kaye, N.M.; Harris, M.E. Analysis of substrate recognition by the ribonucleoprotein endonuclease RNase P (2002), Methods, 28, 307-322.
[Salavati 2001] Salavati, R.; Panigrahi, A.K.; Stuart, K.D. Mitochondrial ribonuclease P activity of Trypanosoma brucei (2001), Mol. Biochem. Parasitol., 115, 109-117.
[Mann 2003] Mann, H.; Ben-asouli, Y.; Schein, A.; Moussa, S.; Jarrous, N. Eukaryotic RNase P: role of RNA and protein subunits of a primordial catalytic ribonucleoprotein in RNA-based catalysis (2003), Mol. Cell, 12, 925-935.
[Hansen 2001] Hansen, A.; Pfeiffer, T.; Zuleeg, T.; Limmer, S.; Ciesiolka, J.; Feltens, R.; Hartmann, R.K. Exploring the minimal substrate requirements for trans-cleavage by RNase P holoenzymes from Escherichia coli and Bacillus subtilis (2001), Mol. Microbiol., 41, 131-143.
[Krasilnikov 2003] Krasilnikov, A.S.; Yang, X.; Pan, T.; Mondragon, A. Crystal structure of the specificity domain of ribonuclease P (2003), Nature, 421, 760-764.
[Paul 2001a] Paul, R.; Lazarev, D.; Altman, S. Characterization of RNase P from Thermotoga maritima (2001), Nucleic Acids Res., 29, 880-885.
[Thomas 2000a] Thomas, B.C.; Li, X.; Gegenheimer, P. Chloroplast ribonuclease P does not utilize the ribozyme-type pre-tRNA cleavage mechanism (2000), RNA, 6, 545-553.
[Thomas 2000b] Thomas, B.C.; Chamberlain, J.; Engelke, D.R.; Gegenheimer, P. Evidence for an RNA-based catalytic mechanism in eukaryotic nuclear ribonuclease P (2000), RNA, 6, 554-562.
[Jarrous 2002] Jarrous, N. Human ribonuclease P: subunits, function, and intranuclear localization (2002), RNA, 8, 1-7.
[Guerrier-Takada 2002] Guerrier-Takada, C.; Eder, P.S.; Gopalan, V.; Altman, S. Purification and characterization of Rpp25, an RNA-binding protein subunit of human ribonuclease P (2002), RNA, 8, 290-295.
[Zahler 2003] Zahler, N.H.; Christian, E.L.; Harris, M.E. Recognition of the 5' leader of pre-tRNA substrates by the active site of ribonuclease P (2003), RNA, 9, 734-745.
[Wilson 2006] Wilson, R.C.; Bohlen, C.J.; Foster, M.P.; Bell, C.E. Structure of Pfu Pop5, an archaeal RNase P protein (2006), Proc. Natl. Acad. Sci. USA, 103, 873-878.
[Toumpeki 2008] Toumpeki, C.; Vourekas, A.; Kalavrizioti, D.; Stamatopoulou, V.; Drainas, D. Activation of Bacterial Ribonuclease P by Macrolides (2008), Biochemistry, 47, 4112 - 4118.
[Marszalkowski 2008] Marszalkowski, M.; Willkomm, D.K.; Hartmann, R.K. 5-End maturation of tRNA in Aquifex aeolicus (2008), Biol. Chem., 389, 395 - 403.
[Goessringer 2006] Goessringer, M.; Kretschmer-Kazemi Far, R.; Hartmann, R.K. Analysis of RNase P protein (rnpA) expression in Bacillus subtilis utilizing strains with suppressible rnpA expression (2006), J. Bacteriol., 188, 6816-6823.
[Darr 1990] Darr, S.C.; Pace, B.; Pace, N.R. Characterization of ribonuclease P from the archaebacterium Sulfolobus solfataricus. (1990), J. Biol. Chem., 265, 12927-12932.
[Gruegelsiepe 2006] Gruegelsiepe, H.; Brandt, O.; Hartmann, R.K. Antisense inhibition of RNase P: mechanistic aspects and application to live bacteria (2006), J. Biol. Chem., 281, 30613-30620.
[Braennvall 2007] Braennvall, M.; Kikovska, E.; Wu, S.; Kirsebom, L.A. Evidence for induced fit in bacterial RNase P RNA-mediated cleavage (2007), J. Mol. Biol., 372, 1149-1164.
[Altman 2007] Altman, S. A view of RNase P (2007), Mol. Biosyst., 3, 604-607.
[Stribinskis 2007] Stribinskis, V.; Ramos, K.S. Rpm2p, a protein subunit of mitochondrial RNase P, physically and genetically interacts with cytoplasmic processing bodies (2007), Nucleic Acids Res., 35, 1301-1311.
[Wegscheid 2007] Wegscheid, B.; Hartmann, R.K. In vivo and in vitro investigation of bacterial type B RNase P interaction with tRNA 3-CCA (2007), Nucleic Acids Res., 35, 2060-2073.
[Mohanty 2008] Mohanty, B.K.; Kushner, S.R. Rho-independent transcription terminators inhibit RNase P processing of the secG leuU and metT tRNA polycistronic transcripts in Escherichia coli (2008), Nucleic Acids Res., 36, 364-375.
[Kawamoto 2008] Kawamoto, S.A.; Sudhahar, C.G.; Hatfield, C.L.; Sun, J.; Behrman, E.J.; Gopalan, V. Studies on the mechanism of inhibition of bacterial ribonuclease P by aminoglycoside derivatives (2008), Nucleic Acids Res., 36, 697-704.
[Tanaka 2007] Tanaka, T.; Kikuchi, Y. Mutational analysis on the S-domain of bacterial ribonuclease P ribozyme (2007), Nucleic Acids Symp. Ser., 51, 371-372.
[Tsai 2006] Tsai, H.Y.; Pulukkunat, D.K.; Woznick, W.K.; Gopalan, V. Functional reconstitution and characterization of Pyrococcus furiosus RNase P (2006), Proc. Natl. Acad. Sci. USA, 103, 16147-16152.
[Lundblad 2008] Lundblad, E.W.; Xiao, G.; Ko, J.H.; Altman, S. Rapid selection of accessible and cleavable sites in RNA by Escherichia coli RNase P and random external guide sequences (2008), Proc. Natl. Acad. Sci. USA, 105, 2354-2357.
[Perederina 2007] Perederina, A.; Esakova, O.; Koc, H.; Schmitt, M.E.; Krasilnikov, A.S. Specific binding of a Pop6/Pop7 heterodimer to the P3 stem of the yeast RNase MRP and RNase P RNAs (2007), RNA, 13, 1648-1655.
[Chakrabarti 2007] Chakrabarti, K.; Pearson, M.; Grate, L.; Sterne-Weiler, T.; Deans, J.; Donohue, J.P.; Ares, M. Structural RNAs of known and unknown function identified in malaria parasites by comparative genomics and RNA analysis (2007), RNA, 13, 1923-1939.
[Niranjanakumari 2007] Niranjanakumari, S.; Day-Storms, J.J.; Ahmed, M.; Hsieh, J.; Zahler, N.H.; Venters, R.A.; Fierke, C.A. Probing the architecture of the B. subtilis RNase P holoenzyme active site by cross-linking and affinity cleavage (2007), RNA, 13, 521-535.
[Yang 2007] Yang, L.; Altman, S. A noncoding RNA in Saccharomyces cerevisiae is an RNase P substrate (2007), RNA, 13, 682-690.
[Kiderlen 2008] Kiderlen, A.F.; Radam, E.; Lewin, A. Detection of Balamuthia mandrillaris DNA by real-time PCR targeting the RNase P gene (2008), BMC Microbiol., 8, 210.
[Bassett 2008] Bassett, T.; Harpur, B.; Poon, H.Y.; Kuo, K.H.; Lee, C.H. Effective stimulation of growth in MCF-7 human breast cancer cells by inhibition of syntaxin18 by external guide sequence and ribonuclease P (2008), Cancer Lett., 272, 167-175.
[Magoulas 2009] Magoulas, G.; Papaioannou, D.; Papadimou, E.; Drainas, D. Preparation of spermine conjugates with acidic retinoids with potent ribonuclease P inhibitory activity (2009), Eur. J. Med. Chem., 44, 2689-2695.
[Vourekas 2009] Vourekas, A.; Vryzaki, E.; Toumpeki, C.; Stamatopoulou, V.; Monastirli, A.; Tsambaos, D.; Drainas, D. Partial purification and characterization of RNase P from human peripheral lymphocytes (2009), Exp. Dermatol., 18, 130-133.
[Kirsebom 2009] Kirsebom, L.A.; Trobro, S. RNase P RNA-mediated cleavage (2009), IUBMB Life, 61, 189-200.
[Peters 2008] Peters, I.R.; Helps, C.R.; McAuliffe, L.; Neimark, H.; Lappin, M.R.; Gruffydd-Jones, T.J.; Day, M.J.; Hoelzle, L.E.; Willi, B.; Meli, M.; Hofmann-Lehmann, R.; Tasker, S. RNase P RNA gene (rnpB) phylogeny of Hemoplasmas and other Mycoplasma species (2008), J. Clin. Microbiol., 46, 1873-1877.
[Westling 2008] Westling, K.; Julander, I.; Ljungman, P.; Vondracek, M.; Wretlind, B.; Jalal, S. Identification of species of viridans group streptococci in clinical blood culture isolates by sequence analysis of the RNase P RNA gene, rnpB (2008), J. Infect., 56, 204-210.
[Cuzic 2008] Cuzic, S.; Heidemann, K.A.; Woehnert, J.; Hartmann, R.K. Escherichia coli RNase P RNA: substrate ribose modifications at G+1, but not nucleotide -1/+73 base pairing, affect the transition state for cleavage chemistry (2008), J. Mol. Biol., 379, 1-8.
[Honda 2008] Honda, T.; Kakuta, Y.; Kimura, K.; Saho, J.; Kimura, M. Structure of an archaeal homolog of the human protein complex Rpp21-Rpp29 that is a key core component for the assembly of active ribonuclease P (2008), J. Mol. Biol., 384, 652-662.
[Trang 2008] Trang, P.; Liu, F. Mapping the regions of RNase P catalytic RNA that are potentially in close contact with its protein cofactor (2008), Methods Mol. Biol., 488, 267-277.
[Randau 2008] Randau, L.; Schroeder, I.; Soell, D. Life without RNase P (2008), Nature, 453, 120-123.
[Linden 2008] Linden, M.H.; Hartmann, R.K.; Klostermeier, D. The putative RNase P motif in the DEAD box helicase Hera is dispensable for efficient interaction with RNA and helicase activity (2008), Nucleic Acids Res., 36, 5800-5811.
[Li 2009] Li, D.; Willkomm, D.K.; Hartmann, R.K. Minor changes largely restore catalytic activity of archaeal RNase P RNA from Methanothermobacter thermoautotrophicus (2009), Nucleic Acids Res., 37, 231-242.
[Fujimoto 2008] Fujimoto, A.; Suwa, S.; Nagai, Y.; Kikuchi, Y.; Tanaka, T. Subsites for substrate recognition by bacterial ribonuclease P (2008), Nucleic Acids Symp. Ser., 52, 207-208.
[Reiner 2008] Reiner, R.; Krasnov-Yoeli, N.; Dehtiar, Y.; Jarrous, N. Function and assembly of a chromatin-associated RNase P that is required for efficient transcription by RNA polymerase I (2008), PLoS ONE, 3, e4072.
[Bai 2008] Bai, Y.; Trang, P.; Li, H.; Kim, K.; Zhou, T.; Liu, F. Effective inhibition in animals of viral pathogenesis by a ribozyme derived from RNase P catalytic RNA (2008), Proc. Natl. Acad. Sci. USA, 105, 10919-10924.
[Coughlin 2008] Coughlin, D.J.; Pleiss, J.A.; Walker, S.C.; Whitworth, G.B.; Engelke, D.R. Genome-wide search for yeast RNase P substrates reveals role in maturation of intron-encoded box C/D small nucleolar RNAs (2008), Proc. Natl. Acad. Sci. USA, 105, 12218-12223.
[Seif 2008] Seif, E.; Altman, S. RNase P cleaves the adenine riboswitch and stabilizes pbuE mRNA in Bacillus subtilis (2008), RNA, 14, 1237-1243.
[Ko 2008] Ko, J.H.; Izadjoo, M.; Altman, S. Inhibition of expression of virulence genes of Yersinia pestis in Escherichia coli by external guide sequences and RNase P (2008), RNA, 14, 1656-1662.
[Kazantsev 2009] Kazantsev, A.V.; Krivenko, A.A.; Pace, N.R. Mapping metal-binding sites in the catalytic domain of bacterial RNase P RNA (2009), RNA, 15, 266-276.
[Perederina 2010] Perederina, A.; Esakova, O.; Quan, C.; Khanova, E.; Krasilnikov, A.S. Crystallization and preliminary X-ray diffraction analysis of the P3 RNA domain of yeast ribonuclease MRP in a complex with RNase P/MRP protein components Pop6 and Pop7 (2010), Acta Crystallogr. Sect. F, 66, 76-80.
[Li 2010] Li, D.; Meyer, M.H.; Willkomm, D.K.; Keusgen, M.; Hartmann, R.K. Analysis of bacterial RNase P RNA and protein interaction by a magnetic biosensor technique (2010), Biochimie, 92, 772-778.
[Honda 2010] Honda, T.; Hara, T.; Nan, J.; Zhang, X.; Kimura, M. Archaeal homologs of human RNase P protein pairs Pop5 with Rpp30 and Rpp21 with Rpp29 work on distinct functional domains of the RNA subunit (2010), Biosci. Biotechnol. Biochem., 74, 266-273.
[Kosaka 2010] Kosaka, S.; Hada, K.; Nakashima, T.; Kimura, M. Structural changes in ribonuclease P RNA in the hyperthermophilic archaeon Pyrococcus horikoshii OT3 induced on interaction with proteins (2010), Biosci. Biotechnol. Biochem., 74, 394-396.
[Lai 2010a] Lai, L.B.; Vioque, A.; Kirsebom, L.A.; Gopalan, V. Unexpected diversity of RNase P, an ancient tRNA processing enzyme: challenges and prospects (2010), FEBS Lett., 584, 287-296.
[Xu 2009] Xu, Y.; Amero, C.D.; Pulukkunat, D.K.; Gopalan, V.; Foster, M.P. Solution structure of an archaeal RNase P binary protein complex: formation of the 30-kDa complex between Pyrococcus furiosus RPP21 and RPP29 is accompanied by coupled protein folding and highlights critical features for protein-protein and protein-RNA in (2009), J. Mol. Biol., 393, 1043-1055.
[Koutmou 2010a] Koutmou, K.S.; Zahler, N.H.; Kurz, J.C.; Campbell, F.E.; Harris, M.E.; Fierke, C.A. Protein-precursor tRNA contact leads to sequence-specific recognition of 5 leaders by bacterial ribonuclease P (2010), J. Mol. Biol., 396, 195-208.
[McClain 2010a] McClain, W.H.; Lai, L.B.; Gopalan, V. Trials, travails and triumphs: an account of RNA catalysis in RNase P (2010), J. Mol. Biol., 397, 627-646.
[Holzmann 2009] Holzmann, J.; Rossmanith, W. tRNA recognition, processing, and disease: hypotheses around an unorthodox type of RNase P in human mitochondria (2009), Mitochondrion, 9, 284-288.
[Lundblad 2010] Lundblad, E.W.; Altman, S. Inhibition of gene expression by RNase P (2010), New Biotechnol., 27, 212-221.
[Cuzic-Feltens 2009] Cuzic-Feltens, S.; Weber, M.H.; Hartmann, R.K. Investigation of catalysis by bacterial RNase P via LNA and other modifications at the scissile phosphodiester (2009), Nucleic Acids Res., 37, 7638-7653.
[Hands-Taylor 2010] Hands-Taylor, K.L.; Martino, L.; Tata, R.; Babon, J.J.; Bui, T.T.; Drake, A.F.; Beavil, R.L.; Pruijn, G.J.; Brown, P.R.; Conte, M.R. Heterodimerization of the human RNase P/MRP subunits Rpp20 and Rpp25 is a prerequisite for interaction with the P3 arm of RNase MRP RNA (2010), Nucleic Acids Res., 38, 4052-4066.
[Mohanty 2010] Mohanty, B.K.; Kushner, S.R. Processing of the Escherichia coli leuX tRNA transcript, encoding tRNA(Leu5), requires either the 3-->5 exoribonuclease polynucleotide phosphorylase or RNase P to remove the Rho-independent transcription terminator (2010), Nucleic Acids Res., 38, 597-607.
[Fujimoto 2009] Fujimoto, A.; Kikuchi, Y.; Tanaka, T. Substrate recognition of pre-tRNA by ribonuclease P-subsite model of natural ribozyme originated from Escherichia coli (2009), Nucleic Acids Symp. Ser., 53, 35-36.
[Koutmou 2010b] Koutmou, K.S.; Casiano-Negroni, A.; Getz, M.M.; Pazicni, S.; Andrews, A.J.; Penner-Hahn, J.E.; Al-Hashimi, H.M.; Fierke, C.A. NMR and XAS reveal an inner-sphere metal binding site in the P4 helix of the metallo-ribozyme ribonuclease P (2010), Proc. Natl. Acad. Sci. USA, 107, 2479-2484.
[Bai 2010] Bai, Y.; Li, H.; Vu, G.P.; Gong, H.; Umamoto, S.; Zhou, T.; Lu, S.; Liu, F. Salmonella-mediated delivery of RNase P-based ribozymes for inhibition of viral gene expression and replication in human cells (2010), Proc. Natl. Acad. Sci. USA, 107, 7269-7274.
[Ellis 2009] Ellis, J.; Brown, J. The RNase P family (2009), RNA Biol., 6, 362-369.
[Marvin 2009] Marvin, M.C.; Engelke, D.R. RNase P: increased versatility through protein complexity? (2009), RNA Biol., 6, 40-42.
[Hsieh 2009b] Hsieh, J.; Fierke, C.A. Conformational change in the Bacillus subtilis RNase P holoenzyme-pre-tRNA complex enhances substrate affinity and limits cleavage rate (2009), RNA, 15, 1565-1577.
[Stamatopoulou 2010] Stamatopoulou, V.; Toumpeki, C.; Tzakos, A.; Vourekas, A.; Drainas, D. Domain architecture of the DRpp29 protein and its interaction with the RNA subunit of Dictyostelium discoideum RNase P (2010), Biochemistry, 49, 10714-10727.
[Hara 2011] Hara, T.; Terada, A.; Yamaguchi, H.; Nakashima, T.; Kakuta, Y.; Kimura, M. The contribution of peripheral stem-loops to the catalytic activity of archaeal RNase P RNA from Pyrococcus horikoshii OT3 (2011), Biosci. Biotechnol. Biochem., 75, 816-819.
[Hsieh 2010] Hsieh, J.; Koutmou, K.S.; Rueda, D.; Koutmos, M.; Walter, N.G.; Fierke, C.A. A divalent cation stabilizes the active conformation of the B. subtilis RNase P x pre-tRNA complex: a role for an inner-sphere metal ion in RNase P (2010), J. Mol. Biol., 400, 38-51.
[Cho 2011] Cho, I.M.; Kazakov, S.A.; Gopalan, V. Evidence for recycling of external guide sequences during cleavage of bipartite substrates in vitro by reconstituted archaeal RNase P (2011), J. Mol. Biol., 405, 1121-1127.
[Lai 2011] Lai, L.B.; Bernal-Bayard, P.; Mohannath, G.; Lai, S.M.; Gopalan, V.; Vioque, A. A functional RNase P protein subunit of bacterial origin in some eukaryotes (2011), Mol. Genet. Genomics, 286, 359-369.
[Gobert 2010] Gobert, A.; Gutmann, B.; Taschner, A.; Goessringer, M.; Holzmann, J.; Hartmann, R.K.; Rossmanith, W.; Giege, P. A single Arabidopsis organellar protein has RNase P activity (2010), Nat. Struct. Mol. Biol., 17, 740-744.
[Jarrous 2010] Jarrous, N.; Gopalan, V. Archaeal/eukaryal RNase P: subunits, functions and RNA diversification (2010), Nucleic Acids Res., 38, 7885-7894.
[Sinapah 2011] Sinapah, S.; Wu, S.; Chen, Y.; Pettersson, B.M.; Gopalan, V.; Kirsebom, L.A. Cleavage of model substrates by archaeal RNase P: role of protein cofactors in cleavage-site selection (2011), Nucleic Acids Res., 39, 1105-1116.
[Reiner 2011] Reiner, R.; Alfiya-Mor, N.; Berrebi-Demma, M.; Wesolowski, D.; Altman, S.; Jarrous, N. RNA binding properties of conserved protein subunits of human RNase P (2011), Nucleic Acids Res., 39, 5704-5714.
[McClain 2010b] McClain, W. Discovery of a mini-RNase P in archaea (2010), Proc. Natl. Acad. Sci. USA, 107, 22371-22372.
[Bai 2011] Bai, Y.; Gong, H.; Li, H.; Vu, G.P.; Lu, S.; Liu, F. Oral delivery of RNase P ribozymes by Salmonella inhibits viral infection in mice (2011), Proc. Natl. Acad. Sci. USA, 108, 3222-3227.
[Kazantsev 2011] Kazantsev, A.V.; Rambo, R.P.; Karimpour, S.; Santalucia, J.; Tainer, J.A.; Pace, N.R. Solution structure of RNase P RNA (2011), RNA, 17, 1159-1171.
[Koutmou 2011] Koutmou, K.S.; Day-Storms, J.J.; Fierke, C.A. The RNR motif of B. subtilis RNase P protein interacts with both PRNA and pre-tRNA to stabilize an active conformer (2011), RNA, 17, 1225-1235.
[Marvin 2011a] Marvin, M.C.; Walker, S.C.; Fierke, C.A.; Engelke, D.R. Binding and cleavage of unstructured RNA by nuclear RNase P (2011), RNA, 17, 1429-1440.
[Marvin 2011b] Marvin, M.C.; Clauder-Muenster, S.; Walker, S.C.; Sarkeshik, A.; Yates, J.R.; Steinmetz, L.M.; Engelke, D.R. Accumulation of noncoding RNA due to an RNase P defect in Saccharomyces cerevisiae (2011), RNA, 17, 1441-1450.
[Sidote 2003] Sidote, D.J.; Hoffman, D.W. NMR structure of an archaeal homologue of ribonuclease P protein Rpp29 (2003), Biochemistry, 42, 13541-13550.
[Sidote 2004] Sidote, D.J.; Heideker, J.; Hoffman, D.W. Crystal structure of archaeal ribonuclease P protein aRpp29 from Archaeoglobus fulgidus (2004), Biochemistry, 43, 14128-14138.
[Terada 2007] Terada, A.; Yoshida, T.; Kimura, M. Identification of nucleotide residues essential for RNase P activity from the hyperthermophilic archaeon Pyrococcus horikoshii OT3 (2007), Biosci. Biotechnol. Biochem., 71, 1940-1945.
[Terada 2006] Terada, A.; Honda, T.; Fukuhara, H.; Hada, K.; Kimura, M. Characterization of the archaeal ribonuclease P proteins from Pyrococcus horikoshii OT3 (2006), J. Biochem., 140, 293-298.
[Hazeyama 2013] Hazeyama, K.; Ishihara, M.; Ueda, T.; Nishimoto, E.; Nakashima, T.; Kakuta, Y.; Kimura, M. Extra-structural elements in the RNA recognition motif in archaeal Pop5 play a crucial role in the activation of RNase P RNA from Pyrococcus horikoshii OT3 (2013), Biochem. Biophys. Res. Commun., 440, 594-598.
[Ueda 2014] Ueda, T.; Yamaguchi, H.; Miyanoshita, M.; Nakashima, T.; Kakuta, Y.; Kimura, M. Characterization of the peripheral structures of archaeal RNase P RNA from Pyrococcus horikoshii OT3 (2014), J. Biochem., 155, 25-33.
[Ma 2014] Ma, X.; Lai, L.B.; Lai, S.M.; Tanimoto, A.; Foster, M.P.; Wysocki, V.H.; Gopalan, V. Uncovering the stoichiometry of Pyrococcus furiosus RNase P, a multi-subunit catalytic ribonucleoprotein complex, by surface-induced dissociation and Ion mobility mass spectrometry (2014), Angew. Chem. Int. Ed. Engl., 53, 11483-11487.
[Ishihara 2012] Ishihara, M.; Nishimoto, E.; Yamashita, S.; Kakuta, Y.; Kimura, M. A distinct binding mode of archaeal ribonuclease P proteins to RNA (2012), Biosci. Biotechnol. Biochem., 76, 2335-2337.
[Taschner 2012] Taschner, A.; Weber, C.; Buzet, A.; Hartmann, R.K.; Hartig, A.; Rossmanith, W. Nuclear RNase P of Trypanosoma brucei: a single protein in place of the multicomponent RNA-protein complex (2012), Cell Rep., 2, 19-25.
[Yandek 2013] Yandek, L.E.; Lin, H.C.; Harris, M.E. Alternative substrate kinetics of Escherichia coli ribonuclease P: determination of relative rate constants by internal competition (2013), J. Biol. Chem., 288, 8342-8354.
[Wu 2012] Wu, S.; Kikovska, E.; Lindell, M.; Kirsebom, L.A. Cleavage mediated by the catalytic domain of bacterial RNase P RNA (2012), J. Mol. Biol., 422, 204-214.
[Singh 2013] Singh, A.; Chand, D.; Pattanayak, D. Purification and characterization of potato ribonuclease P (2013), J. Plant Biochem. Biotechnol., 22, 425-433.
[Bai 2012] Bai, Y.; Sunkara, N.; Liu, F. Targeting mRNAs by engineered sequence-specific RNase P ribozymes (2012), Methods Mol. Biol., 848, 357-368.
[Goessringer 2012] Goessringer, M.; Helmecke, D.; Hartmann, R.K. Characterization of RNase P RNA activity (2012), Methods Mol. Biol., 848, 61-72.
[Gobert 2013] Gobert, A.; Pinker, F.; Fuchsbauer, O.; Gutmann, B.; Boutin, R.; Roblin, P.; Sauter, C.; Giege, P. Structural insights into protein-only RNase P complexed with tRNA (2013), Nat. Commun., 4, 1353-1360.
[Chen 2010] Chen, W.Y.; Pulukkunat, D.K.; Cho, I.M.; Tsai, H.Y.; Gopalan, V. Dissecting functional cooperation among protein subunits in archaeal RNase P, a catalytic ribonucleoprotein complex (2010), Nucleic Acids Res., 38, 8316-8327.
[Reiter 2012] Reiter, N.J.; Osterman, A.K.; Mondragon, A. The bacterial ribonuclease P holoenzyme requires specific, conserved residues for efficient catalysis and substrate positioning (2012), Nucleic Acids Res., 40, 10384-10393.
[Krehan 2012] Krehan, M.; Heubeck, C.; Menzel, N.; Seibel, P.; Schoen, A. RNase MRP RNA and RNase P activity in plants are associated with a Pop1p containing complex (2012), Nucleic Acids Res., 40, 7956-7966.
[Agrawal 2015] Agrawal, A.; Mohanty, B.K.; Kushner, S.R. Processing of the seven valine tRNAs in Escherichia coli involves novel features of RNase P (2015), Nucleic Acids Res., 42, 11166-11179.
[Lai 2014] Lai, S.M.; Lai, L.B.; Foster, M.P.; Gopalan, V. The L7Ae protein binds to two kink-turns in the Pyrococcus furiosus RNase P RNA (2014), Nucleic Acids Res., 42, 13328-13338.
[Turrini 2012] Turrini, P.C.; Loveland, J.L.; Dorit, R.L. By any other name: heterologous replacement of the Escherichia coli RNase P protein subunit has in vivo fitness consequences (2012), PLoS ONE, 7, e32456.
[Zeng 2012] Zeng, W.; Chen, Y.C.; Bai, Y.; Trang, P.; Vu, G.P.; Lu, S.; Wu, J.; Liu, F. Effective inhibition of human immunodeficiency virus 1 replication by engineered RNase P ribozyme (2012), PLoS ONE, 7, e51855.
[Howard 2013] Howard, M.J.; Liu, X.; Lim, W.H.; Klemm, B.P.; Fierke, C.A.; Koutmos, M.; Engelke, D.R. RNase P enzymes: divergent scaffolds for a conserved biological reaction (2013), RNA Biol., 10, 909-914.
[Jiang 2012] Jiang, X.; Chen, Y.C.; Gong, H.; Trang, P.; Lu, S.; Liu, F. Ribonuclease P-mediated inhibition of human cytomegalovirus gene expression and replication induced by engineered external guide sequences (2012), RNA Biol., 9, 1186-1195.
[Khanova 2012] Khanova, E.; Esakova, O.; Perederina, A.; Berezin, I.; Krasilnikov, A.S. Structural organizations of yeast RNase P and RNase MRP holoenzymes as revealed by UV-crosslinking studies of RNA-protein interactions (2012), RNA, 18, 720-728.
[Kouzuma 2003] Kouzuma, Y.; Mizoguchi, M.; Takagi, H.; Fukuhara, H.; Tsukamoto, M.; Numata, T.; Kimura, M. Reconstitution of archaeal ribonuclease P from RNA and four protein components (2003), Biochem. Biophys. Res. Commun., 306, 666-673 .
[Zwieb 2011] Zwieb, C.; Nakao, Y.; Nakashima, T.; Takagi, H.; Goda, S.; Andersen, E.; Kakuta, Y.; Kimura, M. Structural modeling of RNase P RNA of the hyperthermophilic archaeon Pyrococcus horikoshii OT3 (2011), Biochem. Biophys. Res. Commun., 414, 517-522 .
[Gao 2017] Gao, X.; Oshima, K.; Ueda, T.; Nakashima, T.; Kimura, M. A three-dimensional model of RNase P in the hyperthermophilic archaeon Pyrococcus horikoshii OT3 (2017), Biochem. Biophys. Res. Commun., 493, 1063-1068 .
[Paul 2001b] Paul, R.; Lazarevand, D.; Altman, S. Characterization of RNase P from Thermotoga maritima (2001), Nucleic Acids Res., 29, 880-885 .
[Niland 2016] Niland, C.N.; Zhao, J.; Lin, H.C.; Anderson, D.R.; Jankowsky, E.; Harris, M.E. Determination of the specificity landscape for ribonuclease P processing of precursor tRNA 5 leader sequences (2016), ACS Chem. Biol., 11, 2285-2292 .
[Derksen 2015] Derksen, M.; Mertens, V.; Pruijn, G.J. RNase P-mediated sequence-specific cleavage of RNA by engineered external guide sequences (2015), Biomolecules, 5, 3029-3050 .
[Kimura 2017] Kimura, M. Structural basis for activation of an archaeal ribonuclease P RNA by protein cofactors (2017), Biosci. Biotechnol. Biochem., 81, 1670-1680 .
[Davies-Sala 2018] Davies-Sala, C.; Jani, S.; Zorreguieta, A.; Tolmasky, M.E. Identification of the Acinetobacter baumannii ribonuclease P catalytic subunit cleavage of a target mRNA in the presence of an external guide sequence (2018), Front. Microbiol., 9, 2408 .
[Singh 2016] Singh, A.; Ramteke, A.K.; Afroz, T.; Batra, J.K. Insight into the role of histidine in RNR motif of protein component of RNase P of M. tuberculosis in catalysis (2016), IUBMB Life, 68, 178-189 .
[Howard 2015] Howard, M.J.; Klemm, B.P.; Fierke, C.A. Mechanistic Studies Reveal Similar Catalytic Strategies for Phosphodiester Bond Hydrolysis by Protein-only and RNA-dependent Ribonuclease P (2015), J. Biol. Chem., 290, 13454-13464 .
[Walczyk 2016a] Walczyk, D.; Goessringer, M.; Rossmanith, W.; Zatsepin, T.S.; Oretskaya, T.S.; Hartmann, R.K. Analysis of the cleavage mechanism by protein-only RNase P using precursor tRNA substrates with modifications at the cleavage site (2016), J. Mol. Biol., 428, 4917-4928 .
[Goessringer 2017] Goessringer, M.; Lechner, M.; Brillante, N.; Weber, C.; Rossmanith, W.; Hartmann, R.K. Protein-only RNase P function in Escherichia coli viability, processing defects and differences between PRORP isoenzymes (2017), Nucleic Acids Res., 45, 7441-7454 .
[Perederina 2018] Perederina, A.; Berezin, I.; Krasilnikov, A.S. In vitro reconstitution and analysis of eukaryotic RNase P RNPs (2018), Nucleic Acids Res., 46, 6857-6868 .
[Bonnard 2016] Bonnard, G.; Gobert, A.; Arrive, M.; Pinker, F.; Salinas-Giege, T.; Giege, P. Transfer RNA maturation in Chlamydomonas mitochondria, chloroplast and the nucleus by a single RNase P protein (2016), Plant J., 87, 270-280 .
[Zhou 2015] Zhou, W.; Karcher, D.; Fischer, A.; Maximova, E.; Walther, D.; Bock, R. Multiple RNA processing defects and impaired chloroplast function in plants deficient in the organellar protein-only RNase P enzyme (2015), PLoS ONE, 10, e0120533 .
[Nickel 2017] Nickel, A.I.; Waeber, N.B.; Goessringer, M.; Lechner, M.; Linne, U.; Toth, U.; Rossmanith, W.; Hartmann, R.K. Minimal and RNA-free RNase P in Aquifex aeolicus (2017), Proc. Natl. Acad. Sci. USA, 114, 11121-11126 .
[Walczyk 2016b] Walczyk, D.; Willkomm, D.K.; Hartmann, R.K. Bacterial type B RNase P functional characterization of the L5.1-L15.1 tertiary contact and antisense inhibition (2016), RNA, 22, 1699-1709 .
[Liu 2016] Liu, J.; Shao, L.; Trang, P.; Yang, Z.; Reeves, M.; Sun, X.; Vu, G.P.; Wang, Y.; Li, H.; Zheng, C.; Lu, S.; Liu, F. Inhibition of herpes simplex virus 1 gene expression and replication by RNase P-associated external guide sequences (2016), Sci. Rep., 6, 27068 .